Relations of Homo sapiens FAM41C in Comparative Toxicogenomics Database, through Pathway Commons

FAM41C is affected by 4,4'-sulfonyldiphenol [PMID 30616060]; N,N-diethyl-m-toluamide [PMID 28991164]; benzo[a]pyrene [PMID 27901495]; cisplatin [PMID 27392435]; fipronil [PMID 28991164]; methylisothiazolinone [PMID 31629900]; polychlorobiphenyl [PMID 21334430]; valproic acid [PMID 29154799].